Pathway figure: Signaling pathway and mechanism related to lung cancer driver gene in brain metastasis
Paper: Advances in Lung Cancer Driver Genes Associated With Brain Metastasis. Yalin Kang, et al. Front Oncol. 2020;10:606300. PMC7848146, F2
Automatic matches of the figure's words to Homo sapiens gene names (unchecked): PTEN, ZEB1, CTNNB1, MTOR

Caption: Signaling pathway and mechanism related to lung cancer driver gene in brain metastasis. (A–C) represent the tumor cell survival, EMT, and colonization respectively. (D) corresponds to the cell or molecule in (A–C).
